Mesenchymal Chondrosarcoma
Organism: Homo sapiens
Source: DisGeNet, disease

Members (5):
1. BCL2, CD99, IL1A, MKI67, PDGFRA